# The Membrane Protein Insertase (YidC/Alb3/Oxa1) Family (TC 2.A.9)

Transporter Classification Database family. Class 2: Electrochemical Potential-driven Transporters; subclass 2.A: Porters (uniporters, symporters, antiporters). Superfamily: Guided Entry of Tail-anchored Protein (GET) Superfamily.

Mitochondria import nuclearly-encoded proteins, made in the cell cytoplasm, into the mitochondrial matrix where their mitochondrial targeting sequences are removed by proteolysis. They then export some of these proteins as well some mitochondrially-encoded proteins to the inter membrane space, or they insert them into the inner membrane. This latter export pathway requires the membrane potential. At least for those proteins that contain their N-termini in the intermembrane space, export is mediated by the Oxa1p export machinery. Bacteria also export (to the periplasm) N-tails of membrane proteins synthesized without leader sequences by a Sec (Type IIPS)-independent mechanism. These export domains do not bear a net positive charge but are neutral or negatively charged. Insertion of a membrane protein via the Oxa1p export machinery follows the 'positive-inside' rule for membrane protein topology. Conserved negative charges in the transmembrane segments of subunit K of the NADH:ubiquinone oxidoreductase determine its dependence on YidC for membrane insertion (Price and Driessen, 2010). The functions and mechanisms of YidC homologues have been reviewed by Dalbey et al. 2014 and Hennon et al. 2015. The crystal structure of full-length E. coli YidC revealed that a hydrophilic groove, formed by five transmembrane helices, is a conserved structural feature of YidC, as compared to the previous YidC structure from Bacillus halodurans, which lacks a periplasmic domain. Structural mapping of the substrate- or Sec protein-contact sites suggested the importance of the groove for the YidC functions as a chaperone and an insertase (Kumazaki et al. 2014). Petriman et al. 2018 explained how YidC interacts with the SecYEG translocon and the SRP-targeting machinery.

Homologues of the yeast Oxa1 protein are found in chloroplasts of plants and in a wide variety of bacteria. The chloroplast albino 3 (ALB3) protein appears to integrate the light harvesting chlorophyll-binding protein into thylakoid membranes using a pathway that is distinct from the chloroplast Sec translocation pathway. The matrix exposed C-terminal α-helical domain of Oxa1 can bind mitochondrial ribosomes to facilitate co-translational insertion of proteins into the mitochondrial membrane (Jia et al., 2003; Szyrach et al., 2003). The role of YidC homologues in membrane protein biogenesis is discussed by Wang and Dalbey (2011). The Pf3 phage coat protein requires the presence of the YidC membrane insertase, but not the Sec system for membrane insertion, whereas mutants that have a membrane-spanning region with increased hydrophobicity could spontaneously insert into the liposomes without YidC (Ernst et al., 2011). YidC facilitates the insertion and folding of membrane proteins, both in conjunction with the Sec complex and independently. Additionally, YidC acts as a chaperone during the folding of proteins (Polasa et al. 2024). Inter- and intradomain interactions contribute to the stability of YidC and its function and allow hypothesis of a Sec-independent insertion mechanism for Gram-negative bacterial YidC (Polasa et al. 2024).

Oxa1p homologues are found ubiquitously in all living organisms. While Gram-negative bacteria only have one homologue, several Gram-positive bacteria and archaea have two. Yeast encode two distant YidC homologues, Oxa1 and Oxa2. The latter can replace E. coli YidC for Sec-independent insertion of proteins (Bloois et al., 2007). Eukaryotes encode in their genomes between 1 and 6 paralogues (Yen et al., 2001). Mitochondria have two, one for co-translational, and one for post-translational insertion of membrane proteins. The former but not the latter has a ribosome binding domain (Preuss et al., 2005). Knock out mutants in the human mitochondrial Oxa1 impairs biogenesis of the F-type ATPase and the NADH dehydrogenase complex I, but not complexes III and IV (Stiburek et al., 2007). Several Oxa1-type insertases in the ER serve as catalytically active core subunits in the ER membrane protein complex (EMC), the guided entry of tail-anchored (GET) and the GET- and EMC-like (GEL) complex. The outer membrane of bacteria, mitochondria and chloroplasts contain beta-barrel proteins, which are inserted by members of the BamA family (SEE TC# 1.B.33) (Kizmaz and Herrmann 2023).

Mitochondria inherited three inner membrane translocases Sec, TAT and Oxa1 (YidC) from its bacterial ancestor. Mitochondrial TAT transports folded proteins in those eukaryotes with TatA and TatC subunits encoded in the mitochondrial genome. However, mitochondria, in contrast to chloroplasts, abandoned the machinery multiple times during evolution. The hydrophobicity of Oxa1 may have been the main reason why this translocase was nearly universally retained in mitochondrial biogenesis pathways (Petrů et al. 2018). Through YidC, proteins are inserted into the lipid bilayer via the SecYEG-dependent complex, but YidC functions as a chaperone in protein folding processes. YidC has an independent insertion mechanism (Polasa et al. 2022). The YidC transmembrane (TM) groove is essential for a high- affinity interaction, and the hydrophilic nature of the YidC groove plays an important role in protein transport across the cytoplasmic membrane bilayer to the periplasmic side. At different stages of the insertion process, conformational changes in YidC's TM domain and membrane core have a mechanistic effect on Pf3 coat protein insertion. Furthermore, during the insertion phase, the hydration and dehydration of YidC's hydrophilic groove are critical. These results demonstrate that Pf3 coat protein interactions with the membrane and YidC vary in different conformational states during the insertion process (Polasa et al. 2022). Finally, the study by Polasa et al. (2022) directly confirms that YidC functions as an independent insertase.

Oxa1 homologues exhibit 3 (Oxa1p of S. cerevisiae), 4 (the E. coli 60 kDa inner membrane protein, YidC), or 5 (the Pseudomonas putida 60kDa protein (spP25754)) putative TMSs. One TMS occurs at the N-termini of the bacterial proteins while the rest are in the C-terminal domain. Thus the P. putida protein (560 aas) exhibits putative TMSs at positions 7-23, 343-361, 371-394, 434-458 and 516-535. The E. coli protein exhibits putative TMSs at positions 6-26, 350-370, 420-440 and 499-515. The yeast Oxa1 protein lacks the first 150 residues of the bacterial proteins and thus lacks the N-terminal TMS. Its putative TMSs are at positions 119-139, 200-220 and 282-302. Co-translational membrane insertion of mitochondrially encoded proteins using the Oxa1 apparatus has been demonstrated (Ott and Herrmann, 2010). Oxa1 directly binds to mitochondrial ribosomes and, together with the inner membrane protein Mba1, aligns the polypeptide exit tunnel of the ribosome with the insertion site at the inner membrane.

The E. coli YidC protein has been shown to associate with the SecYEG complex (TC #3.A.5) (Scotti et al., 2000). It also forms a tetrameric complex with SecDF-YajC (Chen et al., 2002). It is essential for the insertion of several SecYEG-independent integral membrane proteins (Nouwen and Driessen, 2002; Serek et al., 2004) and facilitates insertion of some Sec-dependent membrane proteins (van der Laan et al., 2005). For example, YidC supports the folding of MalF into a stable conformation before it is incorporated into the maltose transport complex (Wagner et al., 2008). YidC is also required for the functional insertion of both cytochrome oxidase (3.D.4) and the F-type ATPase (3.A.2) of E. coli, and the same is true for Oxa1 in mitochondria (van der Laan et al., 2003). Subunits a and b of the E. coli F-type ATPase are inserted by a Sec/SRP/YidC-dependent) pmf-independent mechanism, but the c-subunit is inserted by a Sec/SRP-independent, YidC, pmf-dependent mechanism (Yi et al., 2004; Yi and Dalbey, 2005). YidC catalyzes c-subunit insertion prior to its oligomerization (Kol et al., 2006). Yuan et al. (2007) have shown that mutants in TMS3 of E. coli YidC lead to a cold sensitive phenotype and affect substrate protein affinity. The crystal structure of the major periplasmic domain of the E. coli YidC reveals a β-sandwich, one edge of which binds SecF (Oliver and Paetzel, 2007). The crystal structure of the periplasmic domain of the E. coli YidC reveals a conserved substrate binding domain (Ravaud et al., 2008). X-ray structures of YidC from Bacillus halodurans and Escherichia coli revealed a hydrophilic groove that is accessible from the lipid bilayer and the cytoplasm. Chen et al. 2017 explored the water accessibility within the conserved core region of the E. coli YidC. As expected from the structure, YidC possesses an aqueous membrane cavity localized to the membrane inner leaflet. The lipid-exposed transmembrane helices 3, 4, and 5 are short, leading to membrane thinning around YidC. The core five TMSs of YidC, which are conserved in the protein family, form a positively charged cavity important for membrane protein insertion (Tanaka et al. 2018). The second cytoplasmic loop (C2 loop) is usually disordered, but Tanaka et al. 2018 determined the crystal structure of YidC including the C2 loop at 2.8 Å resolution, indicating that the intrinsically flexible C2 loop covers the positively charged cavity.

A single TMS protein with a highly hydrophobic transmembrane segment that inserts into the membrane by a YidC/Sec-independent mechanism becomes YidC-dependent if negatively charged residues are inserted into the translocated periplasmic domain or if the hydrophobicity of the transmembrane segment is reduced by substituting polar residues for nonpolar ones (Zhu et al. 2013). This suggests that charged residues in the translocated domain and the hydrophobicity within the transmembrane segment are important determinants of the insertion pathway. The addition of a positively charged residue to either the translocated region or the transmembrane region can switch the insertion requirements such that insertion requires both YidC and SecYEG. TMSs3 and 5 in YidC are involved in the formation of a common YidC-SecYEG complex that is required for the insertion of Sec/YidC-dependent client proteins (Steudle et al. 2021).

In E. coli, YidC also inserts the phage coat protein Pf3 and the M13 procoat protein in vivo and in vitro independently of other proteins (Serek et al., 2004; Stiegler et al., 2011). However, it has little or no effect on the export of periplasmic secretory proteins (Samuelson et al., 2000). YidC exhibits different structural requirements for Sec-dependent versus Sec-independent membrane protein insertion and also for Sec-independent insertion of two different phage coat proteins (Chen et al., 2003). The two driving forces for membrane protein insertion seem to be (1) the PMF and (2) hydrophobic forces (van der Laan et al., 2005), and both can compensate for each other. A projection structure of YidC obtained by electron cryomicroscopy revealed that the E. coli YidC forms dimers in the membrane, and each monomer has an area of low density that may be part of the path transmembrane segments follow during their insertion (Lotz et al., 2008). More recent studies showed that Pf3 is inserted as a helical hairpin, i.e., the prospective TMS moves along the YidC greasy slide comprised of TMS3 and TMS5, whereas the N-terminal tail transiently folds back into the hydrophilic groove of YidC located in the inner leaflet of the membrane until it is translocated to the periplasm in a subsequent step involving the pmf (He et al. 2020). The cytoplasmic α-helical hairpin of YidC binds the Pf3 polypeptide at high conformational variability and kinetic stability (Laskowski et al. 2021). Within 52 ms, YidC strengthens its binding to the substrate and uses the cytoplasmic alpha-helical hairpin domain and hydrophilic groove to transfer Pf3 to the membrane-inserted, folded state. In this inserted state, Pf3 exposes low conformational variability such as is typical of transmembrane α-helical proteins (Laskowski et al. 2021).

In Neurospora crassa, a tetrameric Oxa1p is likely (Nargang et al., 2002). Oxa1 complements YidC of E. coli for the insertion of Sec-independent proteins but cannot take over the Sec-associated function of YidC (van Bloois et al., 2005). The YidC Sec-independent function may be conserved and essential.

In Bacillus subtilis, there are two YidC homologues, SpoIIIJ and YqjG. Neither is essential for vegetative growth, but a double knockout mutant is lethal (Murakami et al., 2002). SpoIIIJ alone is essential for sporulation. Both proteins localize to the plasma membrane in vegetative cells but to the polar and engulfment septa in sporulating cells. These two proteins have different but overlapping functions. They function both in membrane protein biogenesis and in protein secretion (Tjalsma et al., 2003).

The structures of both the E. coli YidC (TC#2.A.9.3.1) and the Saccharomyces cerevisiae Oxa1 bound to the E. coli ribosome nascent chain complexes have been determined by cryo-electron microscopy (Kohler et al. 2009). Dimers of YidC and Oxa1 are localized above the exit of the ribosomal tunnel. Crosslinking experiments showed that the ribosome specifically stabilizes the dimeric state. Functionally important and conserved transmembrane helices of YidC and Oxa1 were localized at the dimer interface by cysteine crosslinking. Both Oxa1 and YidC dimers contact the ribosome at ribosomal protein L23 and conserved rRNA helices 59 and 24, similarly to what was observed for the nonhomologous SecYEG translocon. Dimers of the YidC and Oxa1 presumably form the insertion pores and share a common overall architecture with the SecY monomer.

Kumazaki et al. 2014 determined the crystal structure of YidC from Bacillus halodurans at 2.4 Å resolution. The structure revealed a novel fold, in which five conserved transmembrane helices form a positively charged hydrophilic groove that is open towards both the lipid bilayer and the cytoplasm, but closed on the extracellular side. Structure-based in vivo analyses revealed that a conserved arginine residue in the groove is important for the insertion of membrane proteins by YidC. They proposed an insertion mechanism for single-spanning membrane proteins, in which the hydrophilic environment generated by the groove, recruits the extracellular regions of substrates into the low- dielectric environment of the membrane.

YidC insertases interact with their substrates in a groove-like structure at an amphiphilic protein-lipid interface, thus allowing the transmembrane segments of the substrate to slide into the lipid bilayer. The high-resolution structures of YidC provide new mechanistic insights of how transmembrane proteins achieve the transition from an aqueous environment in the cytoplasm to the hydrophobic lipid bilayer environment of the membrane (Kuhn and Kiefer 2016). YidC prevents LacY from misfolding by stabilizing the unfolded state from which LacY inserts structural segments stepwise into the membrane until folding is completed. During stepwise insertion, YidC and the membrane together stabilize the transient folds. Remarkably, the order of insertion of structural segments is stochastic, indicating that LacY can fold along variable pathways toward the native structure (Serdiuk et al. 2016).

YidC insertases play pivotal roles in membrane integration, folding, and assembly of a number of proteins, including energy-transducing respiratory complexes, both autonomously and in concert with the SecYEG channel in bacteria as noted above. The YidC family of proteins is widely conserved in all domains of life, with members identified in the eukaryotic endoplasmic reticular membrane (Shanmugam and Dalbey 2019). Bacterial and organellar members share the conserved 5-transmembrane core, which forms a unique hydrophilic cavity in the inner leaflet of the bilayer accessible from the cytoplasm and the lipid phase. Shanmugam and Dalbey 2019 discussed the YidC family of proteins, focusing on its mechanism of substrate insertion independently and in association with the Sec translocon. In a model, Oxa1 family proteins insert transmembrane domains flanked by short translocated segments, whereas the SecY channel is required for insertion of transmembrane domains flanked by long translocated segments. This unifying model rationalizes evolutionary, genetic, biochemical and structural data across organisms (Hegde and Keenan 2024).

The SecY halves and YidC share a fold comprising a three-helix bundle interrupted by a helical hairpin. In YidC, this hairpin is cytoplasmic and facilitates substrate delivery, whereas in SecY, it is transmembrane and forms the substrate-binding lateral gate helices. In both transporters, the three-helix bundle forms a protein-conducting hydrophilic groove delimited by a conserved hydrophobic residue (Lewis and Hegde 2021). Based on these similarities, the authors proposed that SecY originated as a YidC homolog which formed a channel by juxtaposing two hydrophilic grooves in an antiparallel homodimer. They found that archaeal YidC and its eukaryotic descendants use this same dimerisation interface to heterodimerize with a conserved partner. YidC's sufficiency for the function of simple cells is suggested by the results of reductive evolution in mitochondria and plastids, which tend to retain SecY only if they require translocation of large hydrophilic domains (Lewis and Hegde 2021).

The reaction believed to be catalyzed by the Oxa1 apparatus is:

(1) protein (cytoplasm) → protein (membrane) or (2) protein (or protein fragment) (in) → protein (or protein fragment) (out)